arabinofuranose
Homo sapiens, Comparative Toxicogenomics Database, MeSH C431714

Effects on cell and tissue processes:
- [bisphenol F affects metabolic process] which affects the abundance of arabinofuranose, in Colon (PMID 34774955)
